References for The Microcin E492/C24 (Microcin E492) Family (TC 1.C.58)

Bieler, S., F. Silva, C. Soto, and D. Belin. (2006). Bactericidal activity of both secreted and nonsecreted microcin E492 requires the mannose permease. J. Bacteriol. 188: 7049-7061.
Lagos, R., J.E. Villanueva, and O. Monasterio. (1999). Identification and properties of the genes encoding microcin E492 and its immunity protein. J. Bacteriol. 181: 212-217.
Lagos, R., M. Baeza, G. Corsini, C. Hetz, E. Strahsburger, J.A. Castillo, C. Vergara, and O. Monasterio. (2001). Structure, organization and characterization of the gene cluster involved in the production of microcin E492, a channel-forming bacteriocin. Mol. Microbiol. 42: 229-243.
Lagos, R., M. Tello, G. Mercado, V. GarcĂ­a, and O. Monasterio. (2009). Antibacterial and antitumorigenic properties of microcin E492, a pore-forming bacteriocin. Curr Pharm Biotechnol 10: 74-85.
Lagos, R., M. Wilkens, C. Vergara, X. Cecchi, and O. Monasterio. (1993). Microcin E492 forms ion channels in phospholipid bilayer membrane. FEBS Lett. 321: 145-148.
Mercado, G., M. Tello, M. Marín, O. Monasterio, and R. Lagos. (2008). The production in vivo of microcin E492 with antibacterial activity depends on salmochelin and EntF. J. Bacteriol. 190: 5464-5471.